cyp2r1 (ZFIN:ZDB-GENE-110114-1)
GO-CAM causal activity model. Organism: Danio rerio.

Annotated activities:
- cyp2r1 acts causally upstream of or within cellular response to vitamin D [mutant phenotype: PMID 26365513]
- cyp2r1 acts causally upstream of or within vitamin D3 metabolic process [mutant phenotype: PMID 28514663]
- cyp2r1 acts causally upstream of or within hematopoietic stem cell proliferation [mutant phenotype: PMID 26365513]